Reaction: (2S,3R)-3-hydroxybutane-1,2,3-tricarboxylate pyruvate-lyase (succinate-forming)
KEGG reaction R00409

## Equation
(2S,3R)-3-Hydroxybutane-1,2,3-tricarboxylate <=> Pyruvate + Succinate

## Compounds
- Pyruvate (C00022, C3H4O3)
- Succinate (C00042, C4H6O4)
- (2S,3R)-3-Hydroxybutane-1,2,3-tricarboxylate (C04593, C7H10O7)

## Substrate-product pairs
- Pyruvate / (2S,3R)-3-Hydroxybutane-1,2,3-tricarboxylate (RC00286)
- Succinate / (2S,3R)-3-Hydroxybutane-1,2,3-tricarboxylate (RC00287)

## Pathways
- Propanoate metabolism (map00640)
- Metabolic pathways (map01100)

## Enzymes
- methylisocitrate lyase (EC 4.1.3.30)

## Orthologs
- isocitrate/methylisocitrate lyase (ICL, aceA, K01637): budding yeast ICL1, ICL2; Arabidopsis ICL; E. coli aceA
- methylisocitrate lyase (prpB, K03417): E. coli prpB

## Cross-references
- RHEA: 16812
